A biosynthetic gene cluster
Organism: Saccharopolyspora cebuensis (NCBI taxon 418759)
Biosynthetic class: ribosomal, RiPP
Locus: MK423958.1, positions 1-9987
Annotation: completeness unknown, quality questionable.

Genes, in cluster order
- QBK47604.1 (263 aa, + strand): CebA. predicted role: regulatory
- QBK47605.1 (683 aa, + strand): CebB. predicted role: regulatory
- QBK47606.1 (55 aa, + strand): LanA1
- QBK47607.1 (55 aa, + strand): LanA2
- QBK47608.1 (327 aa, + strand): CebC. predicted role: other
- QBK47609.1 (993 aa, + strand): LanB. predicted role: biosynthetic; domains Lant_dehydr_N, Lant_dehydr_C
- QBK47610.1 (386 aa, + strand): LanC. predicted role: biosynthetic; domains LANC_like
- QBK47611.1 (255 aa, + strand): CebD

References: PMID 30843641, doi:10.1002/anie.201901342

This cluster makes cebulantin (MIBiG BGC0002316).

Compounds
- cebulantin: SMILES CC=C1NC(=O)CNC(=O)[C@H](CC2=CC=CC=C2)NC(=O)[C@H](NC(=O)[C@@H](NC(=O)[C@@H]2CCCC2C(=O)CN)[C@@H](C)CC)[C@H](C)SC[C@@H]2NC(=O)[C@H](NC1=O)[C@H](C)SC[C@@H](C(=O)N1CCC[C@H]1C(=O)N[C@@H]1CSC[C@@H](C(=O)O)NC(=O)[C@H](CO)NC(=O)[C@H](C(C)C)NC(=O)C(=CC)NC(=O)[C@H](CC(N)=O)NC(=O)[C@H](C)NC1=O)NC(=O)[C@@H]1C[C@@H](O)CN1C(=O)C(=CC)NC(=O)CNC(=O)[C@H](CC1=C[NH]C3=CC=CC=C13)NC2=O; database ids npatlas:NPA025668